Caption: Glucose degradation and metabolism in tumor cells. The uptake of glucose by cell membrane glucose transporters (Glut) is followed by its glycolytic degradation to pyruvate. The first step is the phosphorylation of glucose by hexokinase (HK) and, under anaerobic glycolysis and aerobic glycolysis (Warburg effect, light green area), pyruvate is converted to lactate, thereby regenerating NAD+ to supply the glycolytic processes. This pathway represents an energy source for tumor cells and provides intermediates such as ribose-5-phosphate and NADPH, which are essential for cell proliferation. Pyruvate then undergoes oxidative phosphorylation in the mitochondria, which leads to the formation of ATP molecules from the tricarboxylic acid cycle (TCA). Abbreviations: ATP: adenosine triphosphate; ADP: adenosine diphosphate; NAD+: nicotinamide adenine dinucleotide (oxidized form); NADH, nicotinamide adenine dinucleotide (reduced form); NADPH: nicotinamide adenine dinucleotide phosphate (reduced form); TME: tumor microenvironment; TCA: tricarboxylic acid; LDH: lactate dehydrogenase.
Paper: Resveratrol’s Anti-Cancer Effects through the Modulation of Tumor Glucose Metabolism. Aranka Brockmueller, et al. Cancers (Basel). 2021 Jan;13(2):188. PMC7825813, F2
Pathway figure: Glucose degradation and metabolism in tumor cells
